MNXR198817: FAD diphosphatase

Reaction: FMN (MNXM1364148) + 5 H(+) (MNXM1) + AMP (MNXM728294) = FAD (MNXM1364149) + H2O (WATER)
Mass and charge balanced.
Compounds:
- FMN (MNXM1364148; chebi:58210), C17H18N4O9P, charge -3, SMILES CC1=C(C)C=C2C(=C1)N=C1C(=O)[N-]C(=O)N=C1N2C[C@H](O)[C@H](O)[C@H](O)COP(=O)([O-])[O-]
- H(+) (MNXM1; mnx:PROTON), H, charge 1, SMILES [H+]
- AMP (MNXM728294; chebi:456215), C10H12N5O7P, charge -2, SMILES NC1=NC=NC2=C1N=CN2[C@@H]1O[C@H](COP(=O)([O-])[O-])[C@@H](O)[C@H]1O
- FAD (MNXM1364149; chebi:57692), C27H33N9O15P2, charge 0, SMILES CC1=CC2=C(C=C1C)N(C[C@H](O)[C@H](O)[C@H](O)COP(=O)(O)OP(=O)(O)OC[C@H]1O[C@@H](N3C=NC4=C3N=CN=C4N)[C@H](O)[C@@H]1O)C1=NC(=O)NC(=O)C1=N2
- H2O (WATER; mnx:WATER), H2O, charge 0, SMILES [H]O[H]
EC numbers: 3.6.1.18 (FAD diphosphatase)

The same reaction in each source database:
- MetaCyc FAD-PYROPHOSPHATASE-RXN: H2O + FAD = 2 H+ + FMN + AMP
- Rhea 13889: FAD + H2O = FMN + AMP + 2 H(+)
